Organism: Yersinia pseudotuberculosis serotype IB (strain PB1/+)

Sub-pathway: L-isoleucine from 2-oxobutanoate
Step 2 of 4: Ketol-acid reductoisomerase (NADP(+)), gene ilvC (YPTS_0154), UniProt B2JZH8, EC 1.1.1.86
  (2R)-2,3-dihydroxy-3-methylbutanoate + NADP(+) = (2S)-2-acetolactate + NADPH + H(+) [RHEA:22068]
  (2R,3R)-2,3-dihydroxy-3-methylpentanoate + NADP(+) = (S)-2-ethyl-2-hydroxy-3-oxobutanoate + NADPH + H(+) [RHEA:13493]
  Cofactors: Mg(2+)
  Function: Involved in the biosynthesis of branched-chain amino acids (BCAA). Catalyzes an alkyl-migration followed by a ketol-acid reduction of (S)-2-acetolactate (S2AL) to yield (R)-2,3-dihydroxy-isovalerate. In the isomerase reaction, S2AL is rearranged via a Mg-dependent methyl migration to produce 3-hydroxy-3-methyl-2-ketobutyrate (HMKB). In the reductase reaction, this 2-ketoacid undergoes a metal-dependent reduction by NADPH to yield (R)-2,3-dihydroxy-isovalerate.
  Evidence for the pathway: by sequence model
Step 3 of 4: Dihydroxy-acid dehydratase, gene ilvD (YPTS_0146), UniProt B2JZH0, EC 4.2.1.9
  (2R)-2,3-dihydroxy-3-methylbutanoate => 3-methyl-2-oxobutanoate + H2O [RHEA:24809]
  (2R,3R)-2,3-dihydroxy-3-methylpentanoate => (S)-3-methyl-2-oxopentanoate + H2O [RHEA:27694]
  Cofactors: [2Fe-2S] cluster, Mg(2+)
  Evidence for the pathway: by sequence model

Pathway: L-isoleucine biosynthesis (amino-acid biosynthesis) in Yersinia pseudotuberculosis serotype IB (strain PB1/+).
